Target: YOD1
Organism: Homo sapiens
Identifier: Q5VVQ6
Protein name: Ubiquitin thioesterase OTU1

Regulation collected from pathway and interaction resources:
- AR (Androgen receptor) regulates transcription of YOD1 [HTRIdb; PMID 20610535]
- FOXP3 (Forkhead box protein P3) regulates transcription of YOD1 [HTRIdb; PMID 20554955]
- hsa-miR-21 targets the mRNA of YOD1 [miRTarBase; PMID 22227207]
- Binding partners, no direction known: TRAF6 [HINT, HuRI; PMID 28244869]; UBC [HINT, Lit-BM-17; PMID 19818707, 23827681, 27066941, 27753622]; VCP [HINT, HuRI; PMID 19818707, 28244869]; YOD1 [HINT, HPRD; PMID 23827681, 7644498]

Intercellular roles and location: intracellular